adhesion
Organism: Homo sapiens
Source: Adhesome, functional category of intercellular communication

Members (42):
- , ADAM12, CD151, CD47, CEACAM1, ENG, ITGA1, ITGA10, ITGA11, ITGA2, ITGA3, ITGA4, ITGA5, ITGA6, ITGA8, ITGA9, ITGAD, ITGAE, ITGAL, ITGAM, ITGAV, ITGAX, ITGB1, ITGB2, ITGB3, ITGB4, ITGB5, ITGB6, ITGB7, ITGB8, KTN1, LAYN, LRP1, NRP1, NRP2, PLAUR, PVR, SDC2, SDC4, SIRPA, SLC3A2, THY1